ModelSEED biochemistry: compounds

alpha-N-Acetylneuraminyl-2,3-beta-D-galactosyl-R (cpd12592): formula C17H27NO14R, charge -1, mass 470.0; SMILES *O[C@@H]1O[C@H](CO)[C@H](O)[C@H](O[C@]2(C(=O)[O-])C[C@H](O)[C@@H](NC(C)=O)[C@H]([C@H](O)[C@H](O)CO)O2)[C@H]1O; synonyms ALPHA-N-ACETYLNEURAMINYL-23-ETCETERA; alpha-Neu5Ac-(2->3)-beta-D-Gal-OR(1-); an N-acetyl-alpha-neuraminyl-(2->3)-beta-D-galactosyl derivative; an N-acetyl-alpha-neuraminyl-(2->3)-beta-D-galactosyl-R; an N-acetyl-alpha-neuraminyl-2,3-beta-D-galactosyl-R; an N-acetylneuraminyl-alpha-2,3-galactosyl-beta-oligosaccharide; KEGG C04683; MetaCyc ALPHA-N-ACETYLNEURAMINYL-23-ETCETERA; ChEBI 140308; reaction: CMP-N-acetylneuraminate + alpha-N-Acetylneuraminyl-2,3-beta-D-galactosyl-R <=> CMP + H+ + alpha-N-Acetylneuraminyl-2,8-alpha-N-acetylneuraminyl-2,3-beta-D- galactosyl-R (rxn06728)
alpha-D-Galactosyl-beta-D-galactosyldiacylglycerol (cpd12594): formula C17H26O15R2, charge 0, mass 472.0; SMILES *C(=O)OCC(COC(*)=O)O[C@@H]1O[C@H](CO)[C@H](O[C@H]2O[C@H](CO)[C@H](O)[C@H](O)[C@H]2O)[C@H](O)[C@H]1O; synonyms 1,3-Diacyl-2-O-(alpha-D-galactosyl(1->4)-O-beta-D-galactosyl)-sn- glycerol; 1,3-Diacyl-2-O-(alpha-D-galactosyl(1->4)-O-beta-D-galactosyl)-sn-glycerol; KEGG C04714
Oligosaccharide containing 6-methyl-D-glucose units (cpd12595): formula C19H32O15R2, charge 0, mass 502.0; SMILES *O[C@H]1O[C@H](CO)[C@@H](O[C@H]2O[C@H](COC)[C@@H](O[C@H]3O[C@H](CO)C(*)[C@H](O)[C@H]3O)[C@H](O)[C@H]2O)[C@H](O)[C@H]1O; synonyms 1,4-alpha-D-Glucooligosaccharide containing 6-O-methyl-D-glucose units; KEGG C04725; MetaCyc CPD-8577; reaction: S-Adenosyl-L-methionine + 1,4-alpha-D-Glucooligosaccharide <=> S-Adenosyl-homocysteine + H+ + Oligosaccharide containing 6-methyl-D-glucose units (rxn06679)
Holo-[propionyl-CoA-carboxylase (ATP-hydrolysing)] (cpd12597): formula C17H27N5O4R2S, charge 0, mass 399.0; SMILES *NC(=O)[C@H](CCCCNC(=O)CCCC[C@@H]1SCC2NC(=O)NC21)NC(*)=O; synonyms Biotin-[propionyl-CoA-carboxylase (ATP-hydrolysing)]; Biotin-[propionyl-CoA:carbon-dioxide ligase (ADP-forming)]; Holo-[propionyl-CoA:carbon-dioxide ligase (ADP-forming)]; [Propanoyl-CoA:carbon-dioxide ligase (ADP-forming)]; [Propionyl-CoA:carbon-dioxide ligase (ADP-forming)]; holo-[propionyl-CoA:carbon-dioxide ligase (ADP-forming)]; KEGG C04727; reaction: ATP + BIOT + Apo-[propionyl-CoA-carboxylase (ATP-hydrolysing)] <=> PPi + AMP + H+ + Holo-[propionyl-CoA-carboxylase (ATP-hydrolysing)] (rxn06734)
Apo-[acetyl-CoA carboxylase] (cpd12600): formula C7H14N3O2R2, charge 1, mass 173.0; SMILES *NC(=O)[C@H](CCCC[NH3+])NC(*)=O; synonyms Apo-[acetyl-CoA:carbon-dioxide ligase (ADP-forming)]; KEGG C04735; reaction: ATP + BIOT + Apo-[acetyl-CoA carboxylase] <=> PPi + AMP + H+ + Holo-[acetyl-CoA carboxylase] (rxn06726)
Apo-[methylmalonyl-CoA-carboxyltransferase] (cpd12601): formula C7H14N3O2R2, charge 1, mass 173.0; SMILES *NC(=O)[C@H](CCCC[NH3+])NC(*)=O; synonyms Apo-[methylmalonyl-CoA:pyruvate carboxytransferase]; apo-[methylmalonyl-CoA:pyruvate carboxytransferase]; KEGG C04736; reaction: ATP + BIOT + Apo-[methylmalonyl-CoA-carboxyltransferase] <=> PPi + AMP + H+ + Holo-[methylmalonyl-CoA-carboxyltransferase] (rxn06727)
[Citrate-oxaloacetate-lyase((pro-3S)-CH2COO-->acetate)] (cpd12602): KEGG C04747; reaction: S-Acetylphosphopantetheine + Deacetyl-[citrate-oxaloacetate-lyase((pro-3S)-CH2COO-->acetate)] <=> Phosphopantetheine + [Citrate-oxaloacetate-lyase((pro-3S)-CH2COO-->acetate)] (rxn06738)
[[Hydroxymethylglutaryl-CoA reductase (NADPH)]kinase] (cpd12604): KEGG C04749; reaction: ATP + Dephospho-[[hydroxymethylglutaryl-CoA reductase (NADPH)]kinase] <=> ADP + [[Hydroxymethylglutaryl-CoA reductase (NADPH)]kinase] (rxn06739)
Apo-[propionyl-CoA-carboxylase (ATP-hydrolysing)] (cpd12608): formula C7H14N3O2R2, charge 1, mass 173.0; SMILES *NC(=O)[C@H](CCCC[NH3+])NC(*)=O; synonyms Apo-[propionyl-CoA:carbon-dioxide ligase (ADP-forming)]; apo-[propionyl-CoA:carbon-dioxide ligase (ADP-forming)]; KEGG C04763; reaction: ATP + BIOT + Apo-[propionyl-CoA-carboxylase (ATP-hydrolysing)] <=> PPi + AMP + H+ + Holo-[propionyl-CoA-carboxylase (ATP-hydrolysing)] (rxn06734)
C-terminal glycine residue of the polypeptide ubiquitin (cpd12609): KEGG C04764
Glycolipid(non-reducing N- or O-acylneuraminyl residue) (cpd12610): KEGG C04765
1,6-alpha-D-Mannosyl-1,6-alpha-D-mannosyloligosaccharide (cpd12612): formula C30H51O26R, charge 0, mass 828.0; KEGG C04772; reaction: beta-D-Mannosylphosphodecaprenol + 1,6-alpha-D-Mannosyloligosaccharide <=> H+ + Decaprenol phosphate + 1,6-alpha-D-Mannosyl-1,6-alpha-D-mannosyloligosaccharide (rxn07019)
High-mannose glycopeptide containing -{Man(GlcNAc)2}Asn- (cpd12613): KEGG C04777
rRNA containing a single residue of 2'-O-methyladenosine (cpd12614): formula C21H28N5O19P3R2, charge -4, mass 671.0; KEGG C04779; reaction: S-Adenosyl-L-methionine + rRNA <=> S-Adenosyl-homocysteine + rRNA containing a single residue of 2'-O-methyladenosine (rxn06024)
Glycoprotein(non-reducing N- or O-acylneuraminyl residue) (cpd12615): KEGG C04781
3-beta-D-Galactosyl-4-D-galactosyl-O-beta-D-xylosylprotein (cpd12616): formula C23H36N3O19R2, charge -1, mass 660.0
Glycano-1,3-(N-acetyl-alpha-D-galactosaminyl)-glycoprotein (cpd12617): formula C13H21NO12R, charge -1, mass 0.0; SMILES *O[C@@H]1O[C@H](CO)[C@@H](O)[C@H](O[C@@H]2O[C@H](CO)[C@H](O)[C@H](O)[C@H]2NC(=O)[O-])[C@H]1O; KEGG C04788; MetaCyc GLYCANO-13-ETCETERA-GLYCOPROTEIN; reaction: CMP-N-acetylneuraminate + Glycano-1,3-(N-acetyl-alpha-D-galactosaminyl)-glycoprotein <=> CMP + H+ + glycano-(2,6-alpha-N-acetylneuraminyl)-(N-acetyl-D-galactosaminyl)-glycoprotein (rxn17632)
N-Acetyl-beta-D-mannosaminouronosyl-1,4-lipopolysaccharide (cpd12618): KEGG C04790; MetaCyc N-ACETYL-BETA-D-MANNOSAMINOURONOSYL-14-; reaction: UDP-N-acetyl-beta-D-mannosaminouronate + LPS <=> UDP + N-Acetyl-beta-D-mannosaminouronosyl-1,4-lipopolysaccharide (rxn06705)
Colominate (cpd12619): formula C22H32N2O16R2, charge -2, mass 600.0; synonyms Colominic acid(non-reducing N- or O-acylneuraminyl residue); KEGG C04799; reaction: CMP-N-acetylneuraminate <=> Colominate (rxn05931)
D-Glucuronyl-N-acetyl-1,3-beta-D-galactosaminylproteoglycan (cpd12620): formula C41H61N3O34R2, charge -2, mass 1141.0; SMILES *NC(=O)[C@H](CO[C@@H]1OC[C@@H](O[C@@H]2O[C@H](CO)[C@H](O)[C@H](O[C@@H]3O[C@H](CO)[C@H](O)[C@H](O[C@@H]4O[C@H](C(=O)[O-])[C@@H](O[C@@H]5O[C@H](CO)[C@H](O)[C@H](O[C@@H]6O[C@H](C(=O)[O-])[C@@H](O)[C@H](O)[C@H]6O)[C@H]5NC(C)=O)[C@H](O)[C@H]4O)[C@H]3O)[C@H]2O)[C@H](O)[C@H]1O)NC(*)=O; KEGG C04800; reaction: UDP-N-acetyl-D-galactosamine + D-Glucuronyl-N-acetyl-1,3-beta-D-galactosaminylproteoglycan <=> UDP + H+ + N-Acetyl-beta-D-galactosaminyl-1,4-beta-D-glucuronyl-N-acetyl-1,3- beta-D-galactosaminylproteoglycan (rxn06741)
Holo-[methylcrotonoyl-CoA-carboxylase] (cpd12621): formula C17H27N5O4R2S, charge 0, mass 399.0; SMILES *NC(=O)[C@H](CCCCNC(=O)CCCCC1SCC2NC(=O)NC21)NC(*)=O; synonyms Biotin-[3-methylcrotonoyl-CoA:carbon-dioxide ligase (ADP-forming)]; Biotin-[methylcrotonoyl-CoA-carboxylase]; Holo-[3-methylcrotonoyl-CoA:carbon-dioxide ligase (ADP-forming)]; [3-Methylcrotonoyl-CoA:carbon-dioxide ligase (ADP-forming)]; [3-methylcrotonoyl-CoA:carbon-dioxide ligase(ADP-forming)]; holo-[3-methylcrotonoyl-CoA:carbon-dioxide ligase (ADP-forming)]; KEGG C04801; MetaCyc CPD-8602; reaction: ATP + BIOT + Apo-[methylcrotonoyl-CoA-carboxylase] <=> PPi + AMP + H+ + Holo-[methylcrotonoyl-CoA-carboxylase] (rxn06742)
m7G(5')pppRm-RNA (mRNA containing a 2'-O-methylpurine cap) (cpd12622): formula C27H39N5O29P5R3, charge -4, mass 1055.0; synonyms 5'-(N7-Methyl 5'-triphosphoguanosine)-(2'-O-methyl-purine-ribonucleotide)-[mRNA]; m7G(5')pppRm-mRNA; KEGG C04802; reaction: S-Adenosyl-L-methionine + m7G(5')pppR-RNA <=> S-Adenosyl-homocysteine + H+ + m7G(5')pppRm-RNA (mRNA containing a 2'-O-methylpurine cap) (rxn06531)
Oligosaccharide(non-reducing N- or O-acylneuraminyl residue) (cpd12623): KEGG C04803
Oligosaccharides with 4-deoxy-alpha-D-gluc-4-enuronosyl group (cpd12626): formula C12H13O12R, charge -2, mass 0.0; synonyms Oligosaccharide with 4-deoxy-alpha-D-galact-4-enuronosyl group; Oligosaccharide with 4-deoxy-alpha-D-gluc-4-enuronosyl group; KEGG C04810; reaction: (nothing) <=> Oligosaccharides with 4-deoxy-alpha-D-gluc-4-enuronosyl group (rxn14066)
Dephospho-[[hydroxymethylglutaryl-CoA reductase (NADPH)]kinase] (cpd12627): KEGG C04816; reaction: ATP + Dephospho-[[hydroxymethylglutaryl-CoA reductase (NADPH)]kinase] <=> ADP + [[Hydroxymethylglutaryl-CoA reductase (NADPH)]kinase] (rxn06739)
3-beta-D-Galactosyl-4-beta-D-galactosyl-O-beta-D-xylosylprotein (cpd12629): formula C21H34N2O17R2, charge 0, mass 588.0; SMILES *NC(=O)[C@H](CO[C@@H]1OC[C@@H](O[C@@H]2O[C@H](CO)[C@H](O)[C@H](O[C@@H]3O[C@H](CO)[C@H](O)[C@H](O)[C@H]3O)[C@H]2O)[C@H](O)[C@H]1O)NC(*)=O; KEGG C04825; reaction: UDPglucuronate + 3-beta-D-Galactosyl-4-beta-D-galactosyl-O-beta-D-xylosylprotein <=> UDP + H+ + beta-D-Glucuronyl-1,3-D-galactosylproteoglycan (rxn06743)
Apo-[methylcrotonoyl-CoA-carboxylase] (cpd12630): formula C7H14N3O2R2, charge 1, mass 173.0; SMILES *NC(=O)[C@H](CCCC[NH3+])NC(*)=O; synonyms APO-[3-methylcrotonoyl-CoA:carbon-dioxide ligase (ADP-forming)]; Apo-[3-methylcrotonoyl-CoA:carbon-dioxide ligase (ADP-forming)]; apo-[3-methylcrotonoyl-CoA:carbon-dioxide ligase (ADP-forming)]; KEGG C04827; MetaCyc CPD-8601; reaction: ATP + BIOT + Apo-[methylcrotonoyl-CoA-carboxylase] <=> PPi + AMP + H+ + Holo-[methylcrotonoyl-CoA-carboxylase] (rxn06742)
Deacetyl-[citrate-oxaloacetate-lyase((pro-3S)-CH2COO-->acetate)] (cpd12631): KEGG C04829; reaction: S-Acetylphosphopantetheine + Deacetyl-[citrate-oxaloacetate-lyase((pro-3S)-CH2COO-->acetate)] <=> Phosphopantetheine + [Citrate-oxaloacetate-lyase((pro-3S)-CH2COO-->acetate)] (rxn06738)
m7G(5')pppm6Am (mRNA containing an N6,2'-O-dimethyladenosine cap) (cpd12632): formula C33H45N10O29P5R2, charge -4, mass 1202.0; KEGG C04833; reaction: S-Adenosyl-L-methionine + m7G(5')pppAm <=> S-Adenosyl-homocysteine + H+ + m7G(5')pppm6Am (mRNA containing an N6,2'-O-dimethyladenosine cap) (rxn06484)
Nalpha-(2-naphthyl-sulfonyl-glycyl)-D-p-amidinopheyl- alanylpiperadine (cpd12634): KEGG C04863
Oligosaccharides with terminal 4-deoxy-6-methyl-alpha-D-galact-4-enuronosyl groups (cpd12637): formula C20H26O18R, charge -1, mass 498.0; synonyms Oligosaccharide with terminal 4-deoxy-6-methyl-alpha-D-galact-4-enuronosyl group; KEGG C04898
N-Acetyl-beta-D-galactosaminyl-1,4-beta-D-glucuronyl-N-acetyl-1,3- beta-D-galactosaminylproteoglycan (cpd12641): formula C49H74N4O39R2, charge -2, mass 1344.0; SMILES *NC(=O)[C@H](CO[C@@H]1OC[C@@H](O[C@@H]2O[C@H](CO)[C@H](O)[C@H](O[C@@H]3O[C@H](CO)[C@H](O)[C@H](O[C@@H]4O[C@H](C(=O)[O-])[C@@H](O[C@@H]5O[C@H](CO)[C@H](O)[C@H](O[C@@H]6O[C@H](C(=O)[O-])[C@@H](O[C@@H]7O[C@H](CO)[C@H](O)[C@H](O)[C@H]7NC(C)=O)[C@H](O)[C@H]6O)[C@H]5NC(C)=O)[C@H](O)[C@H]4O)[C@H]3O)[C@H]2O)[C@H](O)[C@H]1O)NC(*)=O; synonyms N-Acetyl-beta-D-galactosaminyl-1,4-beta-D-glucuronyl-N-acetyl-1,3-beta-D-galactosaminylproteoglycan; KEGG C04913; reaction: UDP-N-acetyl-D-galactosamine + D-Glucuronyl-N-acetyl-1,3-beta-D-galactosaminylproteoglycan <=> UDP + H+ + N-Acetyl-beta-D-galactosaminyl-1,4-beta-D-glucuronyl-N-acetyl-1,3- beta-D-galactosaminylproteoglycan (rxn06741)
6-Sulfo-alpha-D-glucosyl-1,6-alpha-D-glucosyl-1,6-alpha-D-glucosyl- 1,3-1-O-alkyl-2-O-acylglycerol (cpd12642): formula C22H35O22R2S, charge -1, mass 685.0; SMILES *OCC(CO[C@H]1O[C@H](CO[C@H]2O[C@H](CO[C@H]3O[C@H](COS(=O)(=O)[O-])[C@@H](O)[C@H](O)[C@H]3O)[C@@H](O)[C@H](O)[C@H]2O)[C@@H](O)[C@H](O)[C@H]1O)OC(*)=O; synonyms 6-Sulfo-alpha-D-glucosyl-1,6-alpha-D-glucosyl-1,6-alpha-D-glucosyl-1,3-1-O-alkyl-2-O-acylglycerol; KEGG C04920; reaction: 3-phosphoadenylylsulfate + alpha-D-Glucosyl-1,6-alpha-D-glucosyl-1,6-alpha-D-glucosyl-1,3-1-O- alkyl-2-O-acylglycerol <=> Adenosine 3-5-bisphosphate + H+ + 6-Sulfo-alpha-D-glucosyl-1,6-alpha-D-glucosyl-1,6-alpha-D-glucosyl- 1,3-1-O-alkyl-2-O-acylglycerol (rxn06753)
Peptide(-Arg) (cpd12644): formula C10H18N6O4R2, charge 0, mass 288.0; KEGG C05034